Reactions of EC class 3.2.1 outside named pathways (BKMS-react) (part 3 of 5)

-  (EC 3.2.1): long-linear alpha-D-glucan + H2O = linear malto-oligosaccharide
   note: natural substrates, generic, polymer
   ids: MetaCyc RXN-1825
- beta-amylase (EC 3.2.1.2): (1rarr4)-alpha-D-glucan + H2O = (1rarr4)-alpha-D-glucan + maltose
   note: natural substrates, polymer
   ids: MetaCyc RXN-1827
- thioglucosidase (EC 3.2.1.147): sinalbin + H2O = (E)-2-(4-hydroxyphenyl)-N-(sulfonatooxy)ethenimidothioate + D-glucopyranose
   note: natural substrates
   ids: MetaCyc RXN-18763
-  (EC 3.2.1.M9): 2-O-(alpha-D-glucopyranosyl)glycerol + H2O = D-glucopyranose + glycerol
   note: natural substrates
   ids: MetaCyc RXN-18769
-  (EC 3.2.1.M10): galactomannan (Aspergillus) + H2O = galactofuranosemannan core (Aspergillus) + D-galactofuranose
   note: natural substrates, polymer
   ids: MetaCyc RXN-18817
-  (EC 3.2.1.M10): 4-nitrophenyl-beta-D-galactofuranoside + H2O = D-galactofuranose + 4-nitrophenol + H+
   note: natural substrates
   ids: MetaCyc RXN-18818
- mannosyl-oligosaccharide 1,2-alpha-mannosidase (EC 3.2.1.113): Man8(GlcNAc)2-[protein] (isomer 8A1,2,3B1,3) + H2O = Man5(GlcNAc)2-[protein] (isomer 5A1,2) + D-mannopyranose
   note: natural substrates, generic, protein
   ids: MetaCyc RXN-18910
- mannosyl-oligosaccharide 1,2-alpha-mannosidase (EC 3.2.1.113): Man9GlcNAc2-[protein]  (isomer 9A1,2,3B1,2,3) + H2O = Man5(GlcNAc)2-[protein] (isomer 5A1,2) + D-mannopyranose
   note: natural substrates, generic, protein
   ids: MetaCyc RXN-18911
- alpha-mannosidase (EC 3.2.1.24): alpha-D-Man-(1rarr2)-alpha-D-Man-(1rarr2)-alpha-D-Man-(1rarr3)-[alpha-D-Man-(1rarr2)-alpha-D-Man-(1rarr3)-[alpha-D-Man-(1rarr2)-alpha-D-Man-(1rarr6)]-alpha-D-Man-(1rarr6)]-beta-D-Man-(1rarr4)-beta-D-GlcNAc-(1rarr4)-alpha-D-glucosaminylamine + H2O = beta-1,4-D-mannopyranosyl-beta-1,4-N-acetyl-D-glucosaminyl-beta-1,4-N-acetyl-D-glucosaminylamine + D-mannopyranose
   note: natural substrates
   ids: MetaCyc RXN-18913
- non-reducing end alpha-L-arabinofuranosidase (EC 3.2.1.55): alpha(1,5)-L-arabinan with alpha(1,3) branching + H2O = alpha(1,5)-L-arabinan + L-arabinofuranose
   note: natural substrates
   ids: MetaCyc RXN-19757
- non-reducing end alpha-L-arabinofuranosidase (EC 3.2.1.55): alpha(1,5)-L-arabinan with alpha(1,2) and alpha(1,3) branching + H2O = alpha(1,5)-L-arabinan with alpha(1,3) branching + L-arabinofuranose
   note: natural substrates
   ids: MetaCyc RXN-19758
-  (EC 3.2.1.M17): (1rarr6)-beta-D-galactan + H2O = (1rarr6)-beta-D-galactan + D-galactopyranose
   note: This reaction describes endo-hydrolysis of a polymeric compound. The substrate should be shown as (1,6-β-D-galactosyl)(n+m), while the two products should be (1,6-β-D-galactosyl)n and (1,6-β-D-galactosyl)m, respectively. These numbers are not displayed properly due to limitations in the software.; natural substrates, polymer
   ids: MetaCyc RXN-19762
-  (EC 3.2.1.M19): (1rarr4)-beta-D-galactan + H2O = (1rarr4)-beta-D-galactan
   note: This reaction describes endo-hydrolysis of a polymeric compound. The substrate should be shown as (1,4-β-D-galactosyl)(n+m), while the two products should be (1,4-β-D-galactosyl)n and (1,4-β-D-galactosyl)m, respectively. These coefficients are not displayed properly due to limitations in the software.; natural substrates, polymer
   ids: MetaCyc RXN-19763
-  (EC 3.2.1.M18): (1rarr4)-beta-D-galactan + H2O = (1rarr4)-beta-D-galactan + D-galactopyranose
   note: natural substrates, polymer
   ids: MetaCyc RXN-19764
-  (EC 3.2.1): xylogalacturonan + H2O = beta-xylosyl-(1rarr3)-D-galacturonate + D-galactopyranuronate
   note: natural substrates
   ids: MetaCyc RXN-19791
-  (EC 3.2.1): partially deacetylated poly-beta-1,6-N-acetyl-D-glucosamine I + H2O = partially deacetylated poly-beta-1,6-N-acetyl-D-glucosamine (fragment 2) + partially deacetylated poly-beta-1,6-N-acetyl-D-glucosamine (fragment 1)
   note: natural substrates, generic, polymer, protein
   ids: MetaCyc RXN-19793
-  (EC 3.2.1.M21): acetyl-[acp] + H2O = soluble holo-[acyl-carrier protein] + acetate + H+
   note: natural substrates, generic, protein
   ids: MetaCyc RXN-20501
- endo-(1->3)-fucoidanase (EC 3.2.1.211): fucan with alpha-(1rarr3) bonds + H2O = fucan with alpha-(1rarr3) bonds
   note: natural substrates, generic
   ids: MetaCyc RXN-20949
- endo-(1->4)-fucoidanase (EC 3.2.1.212): fucan with alpha-(1rarr4) bonds + H2O = fucan with alpha-(1rarr4) bonds
   note: natural substrates, generic
   ids: MetaCyc RXN-20950
-  (EC 3.2.1.M23): purpurea glycoside A + H2O = digitoxin + D-glucopyranose
   note: natural substrates
   ids: MetaCyc RXN-20983
- endo-polygalacturonase (EC 3.2.1.15): homogalacturonan + H2O = homogalacturonan + homogalacturonan
   note: natural substrates
   ids: MetaCyc RXN-2103
- galactan exo-1,6-beta-galactobiohydrolase (non-reducing end) (EC 3.2.1.213): (1rarr6)-beta-D-galactan + H2O = (1rarr6)-beta-D-galactan + D-galactopyranosyl-(1rarr6)-D-galactopyranose
   note: This reaction describes exo-hydrolysis of a polymeric compound. The substrate should be shown as (1,6-β-D-galactosyl)(n), while the first product should be (1,6-β-D-galactosyl)(n-2). These numbers are not displayed properly due to limitations in the software.; natural substrates, polymer
   ids: MetaCyc RXN-21048
- exo beta-1,2-glucooligosaccharide sophorohydrolase (non-reducing end) (EC 3.2.1.214): (1rarr2)-glucotetraose + H2O = sophorose
   note: natural substrates
   ids: MetaCyc RXN-21052
- exo beta-1,2-glucooligosaccharide sophorohydrolase (non-reducing end) (EC 3.2.1.214): (1rarr2)-glucopentaose + H2O = sophorose + (1rarr2)-glucotriose
   note: natural substrates
   ids: MetaCyc RXN-21053
- beta-glucosidase (EC 3.2.1.21): cellobiosan + H2O = levoglucosan + D-glucopyranose
   note: This reaction was tested with four highly purified β-glucosidases: Aspergillus niger bgl1 (GH Family 3), Phanaerochate chrysosporium bgl1A (GH Family 3), Thermotoga maritima bglA (GH Family 1), and Agrobacterium sp. abg (GH Family 1). All four enzymes were able to catalyze this reaction |CITS: [29468111]|.; natural substrates
   ids: MetaCyc RXN-21055
- beta-N-acetylhexosaminidase (EC 3.2.1.52): N-acetyl-beta-D-glucosaminyl-(1 rarr 4)-N-acetyl-beta-D-muramate + H2O = N-acetyl-D-glucosamine + N-acetyl-D-muramate
   note: natural substrates
   ids: MetaCyc RXN-21432
- alpha-L-fucosidase (EC 3.2.1.51): L-fucopyranosyl-(1rarr6)-D-galactopyranose + H2O = L-fucopyranose + D-galactopyranose
   note: natural substrates
   ids: MetaCyc RXN-21816
-  (EC 3.2.1.M26): B antigen + H2O = D-galactopyranose + H antigen
   note: natural substrates, protein
   ids: MetaCyc RXN-21993
-  (EC 3.2.1.M26);  (EC 3.2.1.M27): B type 1 histo-blood group antigen + H2O = D-galactopyranose + H type 1 histo-blood group antigen
   note: natural substrates, protein
   ids: MetaCyc RXN-21994
-  (EC 3.2.1.M27): Galili antigen + H2O = D-galactopyranose + type 1 histo-blood group antigen precursor disaccharide
   note: natural substrates, protein
   ids: MetaCyc RXN-21995
-  (EC 3.2.1): arabinoxylan + H2O = (1rarr4)-beta-D-xylan + L-arabinofuranose
   note: natural substrates, polymer
   ids: MetaCyc RXN-21997
- arabinogalactan exo alpha-(1,3)-alpha-D-galactosyl-(1->3)-L-arabinofuranosidase (non-reducing end) (EC 3.2.1.215): alpha-D-Galp-(1rarr3)-alpha-L-Araf-[arabinogalactan] + H2O = alpha-D-Galp-(1rarr3)-L-Araf + cleaved type II arabinogalactan
   note: natural substrates, polymer
   ids: MetaCyc RXN-22447
- arabinogalactan exo alpha-(1,3)-alpha-D-galactosyl-(1->3)-L-arabinofuranosidase (non-reducing end) (EC 3.2.1.215): beta-L-Arap-(1rarr3)-alpha-L-Ara-[arabinogalactan] + H2O = beta-L-Arap-(1rarr3)-L-Araf + cleaved type II arabinogalactan
   note: natural substrates, polymer
   ids: MetaCyc RXN-22460
-  (EC 3.2.1): difructose anhydride IV + H2O = inulobiose
   note: natural substrates
   ids: MetaCyc RXN-22586
- beta-N-acetylhexosaminidase (EC 3.2.1.52): peptidoglycan + H2O = peptidoglycan with N-acetyl-beta-D-glucosamine at the reducing end + peptidoglycan with N-acetylmuramoyl-pentapeptide at the non-reducing end
   note: natural substrates, generic
   ids: MetaCyc RXN-22591
- alpha-L-rhamnosidase (EC 3.2.1.40): linarin + H2O = tilianin + L-rhamnopyranose
   note: The hydrolysis of |FRAME: CPD-24836| by |FRAME: EC-3.2.1.40| has been shown as an effective way to generate |FRAME: CPD-24835| |CITS: [27146204]|.; natural substrates
   ids: MetaCyc RXN-22602
- beta-N-acetylhexosaminidase (EC 3.2.1.52): peptidoglycan (L. plantarum) + H2O = peptidoglycan with N-acetyl-beta-D-glucosamine at the reducing end (L. plantarum) + peptidoglycan with N-acetylmuramoyl-pentadepsipeptide at the non-reducing end (L. plantarum)
   note: natural substrates, generic
   ids: MetaCyc RXN-22612
-  (EC 3.2.1.bc): 3'-dehydro-alpha,alpha-trehalose + H2O = 3-dehydro-D-glucopyranose + D-glucopyranose
   note: natural substrates
   ids: MetaCyc RXN-22812
- glycosylceramidase (EC 3.2.1.62): kaempferol 3-O-beta-D-glucoside + H2O = kaempferol + D-glucopyranose
   note: natural substrates
   ids: MetaCyc RXN-22888
- glycosylceramidase (EC 3.2.1.62); glucosylceramidase (EC 3.2.1.45): beta-D-glucosyl-N-hexadecanoylsphingosine + H2O = N-hexadecanoylsphingosine + D-glucopyranose
   note: natural substrates
   ids: MetaCyc RXN-22895
- galactosylceramidase (EC 3.2.1.46); glycosylceramidase (EC 3.2.1.62): beta-D-galactosyl-N-hexadecanoylsphingosine + H2O = N-hexadecanoylsphingosine + D-galactopyranose
   note: natural substrates
   ids: MetaCyc RXN-22896
- glycosylceramidase (EC 3.2.1.62); glucosylceramidase (EC 3.2.1.45): beta-D-glucosyl-(1harr1')-N-hexadecanoylsphinganine + H2O = N-(hexadecanoyl)-sphinganine + D-galactopyranose
   note: natural substrates
   ids: MetaCyc RXN-22897
- galactosylceramidase (EC 3.2.1.46); glycosylceramidase (EC 3.2.1.62): beta-D-galactosyl-(1harr1')-N-hexadecanoylsphinganine + H2O = N-(hexadecanoyl)-sphinganine + D-galactopyranose
   note: natural substrates
   ids: MetaCyc RXN-22898
- glycosylceramidase (EC 3.2.1.62): flavonoid beta-D-glucoside + H2O = flavonoid + D-glucopyranose
   note: natural substrates
   ids: MetaCyc RXN-22900
- exo-acting protein-alpha-N-acetylgalactosaminidase (EC 3.2.1.217): Tn antigen + H2O = [protein]-(L-serine/L-threonine) + N-acetyl-D-galactosamine
   note: natural substrates, protein
   ids: MetaCyc RXN-22907
-  (EC 3.2.1.M32): 4-O-methyl-D-glucurono-D-xylan + H2O = 4-O-methyl-alpha-D-glucuronosyl-(1rarr2)-beta-D-xylosyl-(1rarr4)-beta-D-xylosyl-(1rarr4)-D-xylose
   note: The major decorated oligosaccharide released from glucuronoxylan by the action of |FRAME: EC-3.2.1.8|, consists of xylotriose with 4-O-methyl-α-D-glucuronosyl residue (MeGA) linked at the non-reducing end [U4m2XX] |CITS: [9335171]|.; natural substrates, polymer
   ids: MetaCyc RXN-23172
-  (EC 3.2.1.M32): arabinoxylan + H2O = L-arabinosyl-(1rarr2)-beta-D-xylosyl-(1rarr4)-D-xylose
   note: The major decorated oligosaccharide released from glucuronoxylan by the action of |FRAME: EC-3.2.1.8|, consists of xylotriose with 4-O-methyl-α-D-glucuronosyl residue (MeGA) linked at the non-reducing end [U4m2XX] |CITS: [9335171]|.; natural substrates, polymer
   ids: MetaCyc RXN-23173
-  (EC 3.2.1.M34): mix-linked (1rarr3/1rarr4)-beta-D-xylan + H2O = beta-D-xylosyl-(1rarr3)-beta-D-xylosyl-(1rarr4)-(D-xylose)n
   note: The major decorated oligosaccharide released from glucuronoxylan by the action of |FRAME: EC-3.2.1.8|, consists of xylotriose with 4-O-methyl-α-D-glucuronosyl residue (MeGA) linked at the non-reducing end [U4m2XX] |CITS: [9335171]|.; natural substrates, polymer
   ids: MetaCyc RXN-23174
- glucuronoarabinoxylan endo-1,4-beta-xylanase (EC 3.2.1.136): 4-O-methyl-D-glucurono-D-xylan + H2O = beta-D-xylosyl-(1rarr4)-[4-O-methyl-alpha-D-glucuronosyl-(1rarr2)]-beta-D-xylosyl-[(1rarr4)-D-xylose]n
   note: The major decorated oligosaccharide released from glucuronoxylan by the action of |FRAME: EC-3.2.1.8|, consists of xylotriose with 4-O-methyl-α-D-glucuronosyl residue (MeGA) linked at the non-reducing end [U4m2XX] |CITS: [9335171]|.; natural substrates, polymer
   ids: MetaCyc RXN-23175
-  (EC 3.2.1.M35): 4-O-methyl-D-glucurono-D-xylan + H2O = D-xylosyl-(1rarr4)-[4-O-methyl-alpha-D-glucuronosyl-(1rarr2)]-beta-D-xylosyl-(1rarr4)-beta-D-xylosyl-(1rarr4)-D-xylose
   note: The major decorated oligosaccharide released from glucuronoxylan by the action of |FRAME: EC-3.2.1.8|, consists of xylotriose with 4-O-methyl-α-D-glucuronosyl residue (MeGA) linked at the non-reducing end [U4m2XX] |CITS: [9335171]|.; natural substrates, polymer
   ids: MetaCyc RXN-23177
-  (EC 3.2.1.M35): mix-linked (1rarr3/1rarr4)-beta-D-xylan + H2O = D-xylosyl-(1rarr4)-beta-D-xylosyl-(1rarr3)-beta-D-xylosyl-(1rarr4)-D-xylose
   note: The major decorated oligosaccharide released from glucuronoxylan by the action of |FRAME: EC-3.2.1.8|, consists of xylotriose with 4-O-methyl-α-D-glucuronosyl residue (MeGA) linked at the non-reducing end [U4m2XX] |CITS: [9335171]|.; natural substrates, polymer
   ids: MetaCyc RXN-23178
-  (EC 3.2.1.M35): arabinoxylan + H2O = D-xylosyl-(1rarr4)-[alpha-L-arabinosyl-(1rarr3)]-beta-D-xylosyl-(1rarr4)-D-xylose
   note: The major decorated oligosaccharide released from glucuronoxylan by the action of |FRAME: EC-3.2.1.8|, consists of xylotriose with 4-O-methyl-α-D-glucuronosyl residue (MeGA) linked at the non-reducing end [U4m2XX] |CITS: [9335171]|.; natural substrates, polymer
   ids: MetaCyc RXN-23179
-  (EC 3.2.1.M32): mix-linked (1rarr3/1rarr4)-beta-D-xylan + H2O = D-xylosyl-(1rarr3)-beta-D-xylosyl-(1rarr4)-D-xylose
   note: The major decorated oligosaccharide released from glucuronoxylan by the action of |FRAME: EC-3.2.1.8|, consists of xylotriose with 4-O-methyl-α-D-glucuronosyl residue (MeGA) linked at the non-reducing end [U4m2XX] |CITS: [9335171]|.; natural substrates, polymer
   ids: MetaCyc RXN-23180
-  (EC 3.2.1.bc): 3'-dehydromaltose + H2O = 3-dehydro-D-glucopyranose + D-glucopyranose
   note: natural substrates
   ids: MetaCyc RXN-23373
- beta-apiosyl-beta-glucosidase (EC 3.2.1.161): 7-[beta-D-apiofuranosyl-(1rarr6)-beta-D-glucopyranosyloxy]isoflavonoid + H2O = 7-hydroxyisoflavone + D-apiofuranosyl-(1->6)-D-glucose
   note: natural substrates
   ids: MetaCyc RXN-9156
-  (EC 3.2.1): digiproside + H2O = digitoxigenin + D-fucopyranose
   note: natural substrates
   ids: MetaCyc RXN-9826
- beta-fructofuranosidase (EC 3.2.1.26): beta-D-fructofuranoside + H2O = D-fructofuranose + glycoside
   note: natural substrates
   ids: MetaCyc RXN-9985
- alpha-D-xyloside xylohydrolase (EC 3.2.1.177): (1rarr4)-beta-D-xylan + H2O = D-xylopyranose
   note: natural substrates, polymer
   ids: MetaCyc RXN0-5001
- 6-phospho-beta-glucosidase (EC 3.2.1.86): methyl beta-D-glucoside 6-phosphate + H2O = beta-D-glucose 6-phosphate + methanol
   note: natural substrates
   ids: MetaCyc RXN0-6994
- 6-phospho-beta-glucosidase (EC 3.2.1.86): N-monoacetylchitobiose 6'-phosphate + H2O = N-acetyl-D-glucosamine 6-phosphate + D-glucosamine
   note: natural substrates
   ids: MetaCyc RXN0-7002
-  (EC 3.2.1): 3-O-beta-D-galactopyranosyl-D-arabinose + H2O = D-galactopyranose + D-arabinose
   note: natural substrates
   ids: MetaCyc RXN0-7219
- glycosylceramidase (EC 3.2.1.62): flavonol-3-O-beta-D-glucoside + H2O = flavanol + D-glucopyranose
   note: natural substrates
   ids: MetaCyc RXN66-586
- alpha-D-xyloside xylohydrolase (EC 3.2.1.177): alpha-D-Xyl-(1->6)-beta-D-Glc-(1->4)-[alpha-D-Xyl-(1->6)]-beta-D-Glc-(1->4)-[alpha-D-Xyl-(1->6)]-beta-D-Glc-(1->4)-D-Glc + H2O = D-xylose + beta-D-Glc-(1->4)-[alpha-D-Xyl-(1->6)]-beta-D-Glc-(1->4)-[alpha-D-Xyl-(1->6)]-beta-D-Glc-(1->4) D-Glc
   note: natural substrates
   ids: BRENDA BS430875
- xylan 1,4-beta-xylosidase (EC 3.2.1.37): ginsenoside Ra1 + H2O = ginsenoside Rb2 + D-xylose
   note: natural substrates
   ids: BRENDA BS429275
- lacto-N-biosidase (EC 3.2.1.140): sialyllacto-N-tetraose a + H2O = lactose + Fuc-alpha-(1->2)-Gal-beta-(1->3)[Fuc-alpha-(1->4)]GlcNAc
   note: natural substrates
   ids: BRENDA BS431195
- galactan endo-1,6-beta-galactosidase (EC 3.2.1.164): arabinogalactan + H2O = oligo-beta-(1->6)-galactans + beta-(1->6)-D-galactobiose
   note: natural substrates, generic, polymer
   ids: BRENDA BS448454
- endo-(1->3)-fucoidanase (EC 3.2.1.211): [alpha-L-Fucp(2,4OSO3-)-(1->3)-alpha-L-Fucp(2OSO3-)-(1->3)]n-alpha-L-Fucp(2OSO3-) + H2O = [alpha-L-Fucp(2,4OSO3-)-(1->3)-alpha-L-Fucp(2OSO3-)-(1->3)]n-m-alpha-L-Fucp(2OSO3-) + [alpha-L-Fucp(2,4OSO3-)-(1->3)-alpha-L-Fucp(2OSO3-)-(1->3)]m-alpha-L-Fucp(2OSO3-)
   note: natural substrates
   ids: BRENDA BR52775
- endo-(1->4)-fucoidanase (EC 3.2.1.212): [alpha-L-Fucp(2,3OSO3-)-(1->3)-alpha-L-Fucp(2OSO3-)-(1->4)]n-alpha-L-Fucp(2OSO3-) + H2O = [alpha-L-Fucp(2,3OSO3-)-(1->3)-alpha-L-Fucp(2OSO3-)-(1->4)]n-m-alpha-L-Fucp(2OSO3-) + [alpha-L-Fucp(2,3OSO3-)-(1->3)-alpha-L-Fucp(2OSO3-)-(1->4)]m-alpha-L-Fucp(2OSO3-)
   note: natural substrates
   ids: BRENDA BR52776
- exo-fucoidanase (EC 3.2.1.B47): [alpha-L-Fucp(2,3OSO3-)-(1->3)-alpha-L-Fucp(2OSO3-)-(1->4)]n-alpha-L-Fucp(2OSO3-) + H2O = [alpha-L-Fucp(2,3OSO3-)-(1->3)-alpha-L-Fucp(2OSO3-)-(1->4)]n + alpha-L-Fucp(2OSO3-)
   note: natural substrates, generic
   ids: BRENDA BR52777
- beta-galactosidase (EC 3.2.1.23): galactotetraose + H2O = beta-D-galactose
   note: natural substrates
   ids: BRENDA BS390219
- beta-N-acetylhexosaminidase (EC 3.2.1.52): chitin + H2O = N-acetyl-beta-D-glucosamine
   note: natural substrates, generic
   ids: BRENDA BS446205
- ginsenosidase type I (EC 3.2.1.193): compound Mx + H2O = compound K + D-xylose
   note: natural substrates
   ids: BRENDA BS448521
- (Ara-f)4-Hyp alpha-L-arabinofuranosidase (EC 3.2.1.B48): 4-O-beta-L-arabinofuranosyl-(1->3)-alpha-L-arabinofuranosyl-(1->2)-beta-L-arabinofuranosyl-(1->2)-beta-L-arabinofuranosyl-(2S,4S)-4-hydroxyproline + H2O = alpha-L-arabinofuranose + 4-O-(beta-L-arabinofuranosyl-(1->2)-beta-L-arabinofuranosyl-(1->2)-beta-L-arabinofuranosyl)-(2S,4S)-4-hydroxyproline
   note: natural substrates
   ids: BRENDA BR53053
- ginsenosidase type IV (EC 3.2.1.194): notoginsenoside R1 + H2O = ginsenoside Rg1 + D-xylose
   note: natural substrates
   ids: BRENDA BS448818
- levanase (EC 3.2.1.65): levan + H2O = fructose + beta-1,2-oligofructans
   note: natural substrates, generic, polymer
   ids: BRENDA BS371025
- exo beta-1,2-glucooligosaccharide sophorohydrolase (non-reducing end) (EC 3.2.1.214): [(1->2)-beta-D-glucosyl]n + H2O = sophorose + [(1->2)-beta-D-glucosyl]n-2
   note: natural substrates, generic, polymer
   ids: BRENDA BR53082
- ginsenosidase type II (EC 3.2.1.B23): ginsenoside Mc + H2O = ginsenoside C-K + L-arabinofuranose
   note: natural substrates
   ids: BRENDA BS448610
- ginsenosidase type I (EC 3.2.1.193): compound Mc + H2O = compound K + L-arabinofuranose
   note: natural substrates
   ids: BRENDA BS448519
- alpha-amylase (EC 3.2.1.1): starch + H2O = maltotriose + maltotetraose + maltopentaose
   note: natural substrates, generic
   ids: BRENDA BS371175
- alpha-amylase (EC 3.2.1.1): starch + H2O = maltohexaose + maltopentaose + maltotriose
   note: natural substrates, generic
   ids: BRENDA BS411021
- alpha-amylase (EC 3.2.1.1); glucan 1,4-alpha-maltotriohydrolase (EC 3.2.1.116): (alpha-D-glucopyranosyl-(1-4))n-alpha-D-glucopyranose + H2O = (alpha-D-glucopyranosyl-(1-4))n-m-alpha-D-glucopyranose + (alpha-D-glucopyranosyl-(1-4))m-alpha-D-glucopyranose
   note: natural substrates, polymer
   ids: BRENDA BR36953
- endoplasmic reticulum Man9GlcNAc2 1,2-alpha-mannosidase (EC 3.2.1.209): Man9GlcNAc2-[protein] + H2O = Man8GlcNAc2-[protein] (isomer 8A1,2,3B1,3) + D-mannopyranose
   note: natural substrates
   ids: BRENDA BR52851
- endoplasmic reticulum Man8GlcNAc2 1,2-alpha-mannosidase (EC 3.2.1.210): Man8GlcNAc2-[bovine ribonuclease B] (isomer 8A1,2,3B1,3) + H2O = Man7GlcNAc2-[bovine ribonuclease B] (isomer 7A1,2,3B3) + D-mannopyranose
   note: natural substrates
   ids: BRENDA BS448744
- mannosyl-oligosaccharide 1,2-alpha-mannosidase (EC 3.2.1.113): Man9GlcNAc2-Asn + H2O = Man8GlcNAc2-Asn (isomer 8A1,2,3B1,3) + D-mannose
   note: natural substrates
   ids: BRENDA BS448752
- alpha-mannosidase (EC 3.2.1.24): alpha-(1-3)-mannobiose + H2O = alpha-D-mannopyranose + D-mannopyranose
   note: natural substrates
   ids: BRENDA BS94073
- alpha-mannosidase (EC 3.2.1.24): alpha-(1-2)-mannobiose + H2O = alpha-D-mannopyranose + D-mannopyranose
   note: natural substrates
   ids: BRENDA BS94072
- alpha-mannosidase (EC 3.2.1.24): alpha-(1-6)-mannobiose = alpha-D-mannopyranose + D-mannopyranose
   note: natural substrates
   ids: BRENDA BS369754
- mannosyl-oligosaccharide 1,2-alpha-mannosidase (EC 3.2.1.113): Man9GlcNAc2-pyridylamine + H2O = Man8GlcNAc2-pyridylamine (isomer 8A1,2,3B1,3) + D-mannose
   note: natural substrates
   ids: BRENDA BS448753
- extracellular agarase (EC 3.2.1.B1): agarose + H2O = neoagarotetraose + neoagarohexaose + neoagarooctaose + neoagarodecaose
   note: natural substrates, generic
   ids: BRENDA BS430865
- beta-agarase (EC 3.2.1.81); extracellular agarase (EC 3.2.1.B1): agarose + H2O = neoagarotetraose + neoagarohexaose + neoagarooctaose
   note: natural substrates, generic
   ids: BRENDA BS408332
- beta-agarase (EC 3.2.1.81): agarose + H2O = neoagarotetraose
   note: natural substrates, generic
   ids: BRENDA BS94703
- non-reducing end beta-L-arabinofuranosidase (EC 3.2.1.185): beta-L-arabinofuranosyl-L-hydroxyproline + H2O = beta-L-arabinofuranose + L-hydroxyproline
   note: natural substrates
   ids: BRENDA BS423086
- hyaluronoglucosaminidase (EC 3.2.1.35): hyaluronic acid hexasaccharide + H2O = hyaluronic acid disaccharide + hyaluronic acid tetrasaccharide
   note: natural substrates
   ids: BRENDA BR19213
- beta-apiosyl-beta-glucosidase (EC 3.2.1.161): dalpatein-7-O-[beta-D-apiofuranosyl-(1-6)-beta-D-glucopyranoside] + H2O = dalpatein + beta-D-apiofuranosyl-(1-6)-beta-D-glucopyranose
   note: natural substrates
   ids: BRENDA BS378664
- beta-apiosyl-beta-glucosidase (EC 3.2.1.161): dalpaniculin-7-O-[beta-D-apiofuranosyl-(1-6)-beta-D-glucopyranoside] + H2O = dalpaniculin + beta-D-apiofuranosyl-(1-6)-beta-D-glucopyranose
   note: natural substrates
   ids: BRENDA BS378663
- ginsenosidase type I (EC 3.2.1.193): compound Y + H2O = compound K + L-arabinopyranose
   note: natural substrates
   ids: BRENDA BS448524
- beta-apiosyl-beta-glucosidase (EC 3.2.1.161): biochanin A 7-O-[beta-D-apiofuranosyl-(1-6)-beta-D-glucopyranoside] + H2O = biochanin A + beta-D-apiofuranosyl-(1-6)-beta-D-glucopyranose
   note: natural substrates
   ids: BRENDA BS378643
- beta-D-fucosidase (EC 3.2.1.38): colanic acid + H2O = beta-D-fucopyranose + 6-O-AcGlcbeta(1-4)[6-O-pyruvylGalbeta(1-4)GlcAbeta(1-3)Galbeta(1-3)]Fucbeta(1-4)Fucbeta-R
   note: natural substrates, generic
   ids: BRENDA BR15997
- glucan 1,4-alpha-maltotetraohydrolase (EC 3.2.1.60); 1,2-alpha-L-fucosidase (EC 3.2.1.63): (Glcalpha(1-4))n + H2O = (Glcalpha(1-4))n-4 + (Glcalpha(1-4))4
   note: natural substrates, generic, polymer
   ids: BRENDA BR16015
- alpha-N-acetylglucosaminidase (EC 3.2.1.50): UDP-N-acetyl-alpha-D-glucosamine + H2O = uridine-5'-diphosphate + N-acetyl-alpha-D-glucosamine
   note: natural substrates
   ids: BRENDA BS369864
- glucan 1,3-alpha-glucosidase (EC 3.2.1.84): alpha-1,3-mutan + H2O = alpha-D-glucose
   note: natural substrates
   ids: BRENDA BS370857
- alpha-glucosidase (EC 3.2.1.20): maltotriose + 2 H2O = 3 alpha-D-glucose
   note: natural substrates
   ids: BRENDA BS380648
- alpha-glucosidase (EC 3.2.1.20): starch + H2O = alpha-D-glucose
   note: natural substrates, generic
   ids: BRENDA BS259717
- alpha-glucosidase (EC 3.2.1.20): maltotetraose + 3 H2O = 4 alpha-D-glucose
   note: natural substrates
   ids: BRENDA BR36949
- N-acetylmuramoyl-glycoprotein endo-beta-N-acetylglucosaminidase (EC 3.2.1.B37): 4-O-N-acetyl-beta-D-glucosaminyl-N-acetylmuramoyl-[glycoprotein] + H2O = N-acetylmuramoyl-[glycoprotein] + N-acetyl-D-glucosamine
   note: natural substrates, protein
   ids: BRENDA BR51070
- glycoprotein endo-alpha-1,2-mannosidase (EC 3.2.1.130): GlcMan7GlcNAc2 + H2O = Man6GlcNAc2 + glucosyl alpha(1->3)-D-mannose
   note: natural substrates
   ids: BRENDA BS431000
- non-reducing end alpha-L-arabinofuranosidase (EC 3.2.1.55): 1,5-alpha-L-arabinofuranohexaose + 5 H2O = 6 alpha-L-arabinofuranose
   note: natural substrates
   ids: BRENDA BR29504
- beta-N-acetylhexosaminidase (EC 3.2.1.52): (N-acetyl-D-glucosamine)4 + 3 H2O = 4 2-(acetylamino)-2-deoxy-beta-D-glucopyranose
   note: natural substrates
   ids: BRENDA BR36956
- alpha-glucosidase (EC 3.2.1.20): maltoheptaose + 6 H2O = 7 alpha-D-glucose
   note: natural substrates
   ids: BRENDA BS380646
- endo-alpha-N-acetylgalactosaminidase (EC 3.2.1.97): beta-D-galactosyl-(1->3)-N-acetyl-alpha-D-galactosaminyl-[glycoprotein]-L-serine/L-threonine + H2O = beta-D-galactosyl-(1->3)-N-acetyl-D-galactosamine + [glycoprotein]-L-serine/L-threonine
   note: natural substrates, protein
   ids: BRENDA BR22676
- exo-alpha-sialidase (EC 3.2.1.18): colominic acid + H2O = sialic acid + lactose
   note: natural substrates, generic
   ids: BRENDA BR19208
- glucan endo-1,3-alpha-glucosidase (EC 3.2.1.59): nigeropentaose + 3 H2O = 2 nigerose + alpha-D-glucopyranose
   note: natural substrates
   ids: BRENDA BR16013
- alpha-glucosidase (EC 3.2.1.20): 1,4-alpha-D-glucooligosaccharide + H2O = alpha-D-glucose
   note: natural substrates, polymer
   ids: BRENDA BS390119
- mannosyl-oligosaccharide 1,2-alpha-mannosidase (EC 3.2.1.113); endoplasmic reticulum Man9GlcNAc2 1,2-alpha-mannosidase (EC 3.2.1.209): Manalpha(1-2)Manalpha(1-6)(Manalpha(1-2)Manalpha(1-3))Manalpha(1-6)Manalpha(1-2)Manalpha(1-2)Manalpha(1-3)Manbeta(1-4)GlcNAc + 4 H2O = (Man)5GlcNAc + 4 D-mannose
   note: natural substrates
   ids: BRENDA BS361057
- alpha-amylase (EC 3.2.1.1): 2-chloro-4-nitrophenyl alpha-D-maltotrioside + H2O = 2-chloro-4-nitrophenol + alpha-D-maltotriose
   note: natural substrates
   ids: BRENDA BS407010
- peptidoglycan beta-N-acetylmuramidase (EC 3.2.1.92): O-2-acetamido-2-deoxy-beta-D-glucopyranosyl-(1-4)-2-acetamido-3-O-(D-1-carboxyethyl)-2-deoxy-D-glucose + H2O = 2-acetamido-2-deoxy-beta-D-glucopyranose + 2-acetamido-3-O-(D-1-carboxyethyl)-2-deoxy-D-glucose
   note: natural substrates
   ids: BRENDA BR16034
- alpha-L-rhamnosidase (EC 3.2.1.40): 4',5,7-trihydroxyflavanone 7-rhamnoglucoside + H2O = 4',5,7-trihydroxyflavanone 7-glucoside + alpha-L-rhamnose
   note: natural substrates
   ids: BRENDA BR15999
- alpha-mannosidase (EC 3.2.1.24): Manalpha(1-3)GlcNAc + H2O = alpha-D-mannopyranose + N-acetyl-D-glucosamine
   note: natural substrates
   ids: BRENDA BS369755
- alpha-mannosidase (EC 3.2.1.24): Manalpha(1-6)GlcNAc + H2O = alpha-mannopyranose + N-acetyl-D-glucosamine
   note: natural substrates
   ids: BRENDA BS369756
- endoplasmic reticulum Man9GlcNAc2 1,2-alpha-mannosidase (EC 3.2.1.209): alpha-D-Man-(1->2)-alpha-D-Man-(1->2)-alpha-D-Man-(1->3)-[alpha-D-Man-(1->2)-alpha-D-Man-(1->3)-[alpha-D-Man-(1->2)-alpha-D-Man-(1->6)]-alpha-D-Man-(1->6)]-alpha-D-Man-(1->4)-beta-D-GlcNAc-(1->4)-beta-D-GlcNAc-2-pyridylamine + H2O = alpha-D-Man-(1->2)-alpha-D-Man-(1->2)-alpha-D-Man-(1->3)-[alpha-D-Man-(1->3)-[alpha-D-Man-(1->2)-alpha-D-Man-(1->6)]-alpha-D-Man-(1->6)]-alpha-D-Man-(1->4)-beta-D-GlcNAc-(1->4)-beta-D-GlcNAc-2-pyridylamine + D-mannopyranose
   note: natural substrates
   ids: BRENDA BS448345
- alpha-L-fucosidase (EC 3.2.1.51): Fuc-alpha-(1-3)-Gal-beta-(1-4)-Glc + H2O = alpha-D-fucose + lactose
   note: natural substrates
   ids: BRENDA BS369865
- alpha-L-fucosidase (EC 3.2.1.51): Fuc-alpha-(1-6)-GlcNAc + H2O = alpha-L-fucose + N-acetyl-D-glucosamine
   note: natural substrates
   ids: BRENDA BS139979
- beta-glucuronidase (EC 3.2.1.31); glycyrrhizin glucuronohydrolase (glycyrrhetinic acid 3-O-beta-D-glucuronide-forming) (EC 3.2.1.B44): glycyrrhizin + H2O = glycyrrhetinate 3-O-beta-D-glucuronide + D-glucuronate
   note: natural substrates
   ids: BRENDA BR52861
- alpha-amylase (EC 3.2.1.1): starch + H2O = glucooligosaccharide
   note: natural substrates, generic, polymer
   ids: BRENDA BS370193
- ginsenoside Rb1 beta-glucosidase (EC 3.2.1.192); ginsenosidase type II (EC 3.2.1.B23): ginsenoside C-K + H2O = protopanaxadiol + D-glucose
   note: natural substrates
   ids: BRENDA BS448601
- ipecoside beta-D-glucosidase (EC 3.2.1.B16): 1beta(R)-6-O-methyl-N-deacetylipecoside + H2O = 1beta(R)-6-O-methyl-N-deacetylipecoside aglycone + D-glucose
   note: natural substrates
   ids: BRENDA BS415536
- ipecoside beta-D-glucosidase (EC 3.2.1.B16): 1beta(R)-N-deacetylipecoside + H2O = 1beta(R)-N-deacetylipecoside aglycone + D-glucose
   note: natural substrates
   ids: BRENDA BS415537
- 4-hydroxy-7-methoxy-3-oxo-3,4-dihydro-2H-1,4-benzoxazin-2-yl glucoside beta-D-glucosidase (EC 3.2.1.182): (2R)-4-hydroxy-3-oxo-3,4-dihydro-2H-1,4-benzoxazin-2-yl beta-D-glucopyranoside + H2O = (2R)-4-hydroxy-3-oxo-3,4-dihydro-2H-1,4-benzoxazin-2-ol + D-glucose
   note: natural substrates
   ids: BRENDA BS430810
- 4-hydroxy-7-methoxy-3-oxo-3,4-dihydro-2H-1,4-benzoxazin-2-yl glucoside beta-D-glucosidase (EC 3.2.1.182): (2R)-4-hydroxy-7-methoxy-3-oxo-3,4-dihydro-2H-1,4-benzoxazin-2-yl beta-D-glucopyranoside + H2O = (2R)-4-hydroxy-7-methoxy-3-oxo-3,4-dihydro-2H-1,4-benzoxazin-2-ol + D-glucose
   note: natural substrates
   ids: BRENDA BS430811
- ginsenoside Rb1 beta-glucosidase (EC 3.2.1.192); ginsenosidase type IV (EC 3.2.1.194): ginsenoside F1 + H2O = protopanaxatriol + D-glucose
   note: natural substrates
   ids: BRENDA BS448604
- glucan 1,6-alpha-isomaltosidase (EC 3.2.1.94): isomaltotriose + H2O = alpha-isomaltose + D-glucose
   note: natural substrates
   ids: BRENDA BR16037
- ginsenosidase type I (EC 3.2.1.193): compound O + H2O = compound Y + D-glucose
   note: natural substrates
   ids: BRENDA BS448523
- ginsenosidase type I (EC 3.2.1.193): compound Mx-1 + H2O = compound Mx + D-glucose
   note: natural substrates
   ids: BRENDA BS448522
- ginsenosidase type I (EC 3.2.1.193): compound Mc1 + H2O = compound Mc + D-glucose
   note: natural substrates
   ids: BRENDA BS448520
- thioglucosidase (EC 3.2.1.147): 4-methoxyindol-3-ylmethyl-glucosinolate + H2O = 4-methoxyindol-3-ylmethyl isothiocyanate + D-glucose
   note: natural substrates
   ids: BRENDA BS448391
- thioglucosidase (EC 3.2.1.147): 1-methoxyindol-3-ylmethyl-glucosinolate + H2O = 1-methoxyindol-3-ylmethyl isothiocyanate + D-glucose
   note: natural substrates
   ids: BRENDA BS448367
- thioglucosidase (EC 3.2.1.147): glucoiberin + H2O = (1E)-4-(methylsulfinyl)-N-(sulfooxy)butanimidothioic acid + D-glucose
   note: natural substrates
   ids: BRENDA BS448652
- thioglucosidase (EC 3.2.1.147): glucocochlearin + H2O = (1E)-2-methyl-N-(sulfooxy)butanimidothioic acid + D-glucose
   note: natural substrates
   ids: BRENDA BS448651
- ginsenosidase type IV (EC 3.2.1.194): notoginsenoside R1 + H2O = notoginsenoside R2 + D-glucose
   note: natural substrates
   ids: BRENDA BS448819
- ginsenoside Rb1 beta-glucosidase (EC 3.2.1.192); ginsenosidase type II (EC 3.2.1.B23): ginsenoside Re + H2O = ginsenoside Rg2 + D-glucose
   note: natural substrates
   ids: BRENDA BS448637
- glucan 1,6-alpha-glucosidase (EC 3.2.1.70): isomaltoheptaose + H2O = isomaltohexaose + D-glucose
   note: natural substrates
   ids: BRENDA BR22669
- oligo-1,6-glucosidase (EC 3.2.1.10); alpha-glucosidase (EC 3.2.1.20); beta-glucosidase (EC 3.2.1.21); glucan 1,3-alpha-glucosidase (EC 3.2.1.84): 3-O-alpha-D-glucopyranosyl-D-glucose + H2O = alpha-D-glucose + D-glucose
   note: natural substrates
   ids: BRENDA BS370063
- ginsenosidase type I (EC 3.2.1.193): ginsenoside Rb1 + H2O = ginsenoside Rh2 + 3 D-glucose
   note: natural substrates
   ids: BRENDA BS448617
- ginsenosidase type IV (EC 3.2.1.194): ginsenoside Rg2 + H2O = protopanaxatriol + D-glucose + L-rhamnose
   note: natural substrates
   ids: BRENDA BS448645
- ginsenosidase type IV (EC 3.2.1.194): ginsenoside R1 + H2O = ginsenoside F1 + D-glucose + L-rhamnose
   note: natural substrates
   ids: BRENDA BS448612
- ginsenosidase type IV (EC 3.2.1.194): ginsenoside Re + H2O = ginsenoside F1 + D-glucose + L-rhamnose
   note: natural substrates
   ids: BRENDA BS448636
- 20-O-multi-glycoside ginsenosidase (EC 3.2.1.195): ginsenoside Re + H2O = ginsenoside Rh1 + D-glucose + L-rhamnose
   note: natural substrates
   ids: BRENDA BS448639
- glucosylceramidase (EC 3.2.1.45): D-glucosylceramide + H2O = D-glucose + ceramide
   note: natural substrates, generic
   ids: BRENDA BS446225
- beta-galactosidase (EC 3.2.1.23): lactose + H2O = D-galactose + D-glucose + oligosaccharide
   note: natural substrates, polymer
   ids: BRENDA BS407263
- glucan endo-1,3-beta-D-glucosidase (EC 3.2.1.39): beta-1,3-glucan + H2O = laminaribiose + D-glucose
   note: natural substrates, polymer
   ids: BRENDA BS402506
- glucan 1,3-beta-glucosidase (EC 3.2.1.58); endo-1,3(4)-beta-glucanase (EC 3.2.1.6): laminaritetraose + 2 H2O = laminaribiose + 2 D-glucose
   note: natural substrates
   ids: BRENDA BS410886
- mannosyl-oligosaccharide glucosidase (EC 3.2.1.106): Glc3Man9GlcNAc2 + H2O = D-glucose + Glc2Man9GlcNAc2
   note: natural substrates
   ids: BRENDA BS115354
- malto-alpha-amylase (reducing end) (EC 3.2.1.B8): linear maltohexaose + H2O = maltose + D-glucose
   note: natural substrates
   ids: BRENDA BS410889
- malto-alpha-amylase (reducing end) (EC 3.2.1.B8): linear maltoheptaose + H2O = maltose + D-glucose
   note: natural substrates
   ids: BRENDA BS410888
- glycosylceramidase (EC 3.2.1.62); beta-glucosidase (EC 3.2.1.21); xylan 1,4-beta-xylosidase (EC 3.2.1.37); beta-D-fucosidase (EC 3.2.1.38): 4-O-beta-D-glucopyranosyl-D-glucose + H2O = beta-D-glucose + D-glucose
   note: natural substrates
   ids: BRENDA BS94274
- beta-glucosidase (EC 3.2.1.21); xylan 1,4-beta-xylosidase (EC 3.2.1.37); beta-D-fucosidase (EC 3.2.1.38); glucan endo-1,3-beta-D-glucosidase (EC 3.2.1.39); glycosylceramidase (EC 3.2.1.62): 6-O-beta-D-glucopyranosyl-D-glucose + H2O = beta-D-glucose + D-glucose
   note: natural substrates
   ids: BRENDA BS94276
- beta-glucosidase (EC 3.2.1.21): D-cellobiono-1,5-lactone + H2O = D-glucose + D-glucono-1,5-lactone
   note: natural substrates
   ids: BRENDA BS390191
- poly(ADP-ribose) glycohydrolase (EC 3.2.1.143): (ADP-ribose)n + H2O = (ADP-ribose)n-1 + ADP-ribose
   note: natural substrates, generic, polymer
   ids: BRENDA BR22659
- beta-glucosidase (EC 3.2.1.21); cellulase (EC 3.2.1.4): cellohexaose + 5 H2O = 6 D-glucose
   note: natural substrates
   ids: BRENDA BS370056
- glucan 1,3-beta-glucosidase (EC 3.2.1.58); beta-glucosidase (EC 3.2.1.21): laminaritriose + 2 H2O = 3 D-glucose
   note: natural substrates
   ids: BRENDA BS370066
- glucan 1,3-beta-glucosidase (EC 3.2.1.58); beta-glucosidase (EC 3.2.1.21): laminaritetraose + 3 H2O = 4 D-glucose
   note: natural substrates
   ids: BRENDA BS370067
- glucan 1,3-beta-glucosidase (EC 3.2.1.58); beta-glucosidase (EC 3.2.1.21): laminaripentaose + 4 H2O = 5 D-glucose
   note: natural substrates
   ids: BRENDA BS370068
- glucan 1,4-alpha-glucosidase (EC 3.2.1.3): dextrin + 6 H2O = 7 D-glucose
   note: natural substrates
   ids: BRENDA BS390200
- beta-glucosidase (EC 3.2.1.21): gentiopentaose + 4 H2O = 5 D-glucose
   note: natural substrates
   ids: BRENDA BS370051
- beta-glucosidase (EC 3.2.1.21): celloheptaose + 6 H2O = 7 D-glucopyranose
   note: natural substrates
   ids: BRENDA BS370055
- oligo-1,6-glucosidase (EC 3.2.1.10): oligosaccharide + H2O = monosaccharide
   note: natural substrates, polymer
   ids: BRENDA BS370048
- glucan 1,4-alpha-glucosidase (EC 3.2.1.3): 4 glucose = glucooligosaccharide + 3 H2O
   note: natural substrates, polymer
   ids: BRENDA BS370967
- malto-alpha-amylase (reducing end) (EC 3.2.1.B8): acarbose + 2 H2O = acarviosine + 2 D-glucose
   note: natural substrates
   ids: BRENDA BS410699
- 4-alpha-D-{(1->4)-alpha-D-glucano}trehalose trehalohydrolase (EC 3.2.1.141): maltotetraosyl trehalose + H2O = maltotetraose + trehalose
   note: natural substrates
   ids: BRENDA BR2719